trans-tetradec-2-enoyl-CoA reductase
KEGG reaction R03989

## Equation
Tetradecanoyl-CoA + NADP+ <=> trans-Tetradec-2-enoyl-CoA + NADPH + H+

## Compounds
  NADPH (C00005, C21H30N7O17P3)
  NADP+ (C00006, C21H29N7O17P3)
  H+ (C00080, H)
  Tetradecanoyl-CoA (C02593, C35H62N7O17P3S)
  trans-Tetradec-2-enoyl-CoA (C05273, C35H60N7O17P3S)

## Substrate-product pairs
  NADPH / NADP+ (RC00001)
  Tetradecanoyl-CoA / trans-Tetradec-2-enoyl-CoA (RC00052)

## Pathways
  Fatty acid elongation (map00062)
  Metabolic pathways (map01100)
  Fatty acid metabolism (map01212)

## Modules
  Fatty acid elongation in mitochondria (M00085)

## Enzymes
  trans-2-enoyl-CoA reductase (NADPH) (EC 1.3.1.38)
  acyl-CoA dehydrogenase (NADP+) (EC 1.3.1.8)

## Orthologs
  mitochondrial enoyl-[acyl-carrier protein] reductase / trans-2-enoyl-CoA reductase (MECR, NRBF1, K07512): human MECR; budding yeast ETR1; Arabidopsis AT3G45770
